Organism: Shewanella piezotolerans WP3
Source: RegPrecise 3
Regulator type: Transcription factor
Regulation mode: activator
Size: 3 genes in 1 operons
Method: comparative genomics reconstruction; positions are relative to the first gene's start codon

Regulated operons:
Operon phsA-phsB-phsC
  Sites: CGATATGTGGTTTACCACAATAGA at -248 (score 6.3); TGAAATGTGGTTTACCACAATATT at -153 (score 6.2)
  phsA (swp_1238): Thiosulfate reductase precursor (EC 1.-.-.-)
  phsB (swp_1239): Thiosulfate reductase electron transport protein phsB
  phsC (swp_1240): Thiosulfate reductase cytochrome B subunit

Regulon: PhsR regulon
Biological process: Thiosulfate reduction
Effector: Thiosulfate
Regulator family: LuxR
Regulator locus tag: swp_1236
Regulog: PhsR - Shewanellaceae
